Pathway figure: Pathway connecting lipid synthesis, lysosomes dysfunction and iron accumulation in NBIA syndromes
Paper: Mitochondrial Dysfunction, Oxidative Stress and Neuroinflammation in Neurodegeneration with Brain Iron Accumulation (NBIA). Isabel Hinarejos, et al. Antioxidants (Basel). 2020 Oct;9(10):1020. PMC7589120, F1
Possible Homo sapiens genes, matched automatically to the figure's text: C19orf12, PANK2, COASY, DCAF17, FTL, WDR45, CP, PLA2G6

Caption: Pathway connecting lipid synthesis, lysosomes dysfunction and iron accumulation in NBIA syndromes. PANK2, COASY, FA2H and PLA2G6 defects lead to harmed phospholipid membrane synthesis and impaired myelination or myelin maintenance. Dysfunctional membranes may lead to lysosomal and mitochondrial damage causing ROS production and iron uptake upregulation. WDR45 and ATP13A2 are involved in autophagosome formation/degradation. The decrease of WDR45 protein expression causes the accumulation of aberrant autophagic structures. Lysosomal dysfunction due to ATP13A2 defect, which may originate from impaired phospholipid recycling, could ultimately cause degradation of substrates and damage of autophagosome clearance. Moreover, perturbation of lysosomes is important for iron homeostasis and may promote deposits of iron. Dysfunction of FTL prevents the recruitment of iron excess and malfunctioning of CP causes impairment of iron export from the cell, responsible for iron overload. The higher free iron-dependent oxidative damage requires that the cell increases the degradation of oxidized molecules, which can affect the cellular recycling systems, such as lysosomes, and finally, lead to cellular death. The role of DCAF17 remains unclear, although its dysfunction leads to a neurodegenerative disorders, and hence, in some way, DCAF17 may be related to mitochondrial dynamics.
